Regulator: IRF6 (interferon regulatory factor 6)
Species: Homo sapiens
Database: CollecTRI2
Regulator class: DNA-binding transcription factor
Content: signed links from curated resources and from text mining of abstracts (ExTRI2); counts in brackets are statements of an increase or a decrease

Activated targets (44):
- BST2 (bone marrow stromal cell antigen 2): ExTRI2 (2 up, 0 down); PMID 37143676
- CD68 (CD68 molecule): ExTRI2; PMID 32569898
- IL23A (interleukin 23 subunit alpha): ExTRI2 (3 up, 0 down); PMID 26303210
- HAPLN1 (hyaluronan and proteoglycan link protein 1): ExTRI2 (2 up, 0 down); PMID 35171451
- CASP3 (caspase 3): ExTRI2 (2 up, 0 down); PMID 26077898, 31387937
- CCL2 (C-C motif chemokine ligand 2): ExTRI2 (4 up, 0 down); PMID 35171451, 16081831
- PTGS2 (prostaglandin-endoperoxide synthase 2): ExTRI2 (2 up, 0 down); PMID 11278967
- MSX2 (msh homeobox 2): ExTRI2 (2 up, 0 down); PMID 35171451
- SNAI2 (snail family transcriptional repressor 2): ExTRI2 (2 up, 0 down); PMID 26240017
- CD80 (CD80 molecule): ExTRI2; PMID 20637124
- SPRR1B (small proline rich protein 1B): ExTRI2; PMID 27667567
- CDKN1A (cyclin dependent kinase inhibitor 1A): ExTRI2 (4 up, 0 down); PMID 23406900, 31387937, 21909072
- KRT14 (keratin 14): ExTRI2; PMID 28643456
- GRHL3 (grainyhead like transcription factor 3): ExTRI2, NTNU Curated (3 up, 1 down); PMID 22931925, 26332872, 30689861, 29913133
- ARHGAP29 (Rho GTPase activating protein 29): ExTRI2 (2 up, 0 down); PMID 24777480, 23008150
- LYN (LYN proto-oncogene, Src family tyrosine kinase): ExTRI2 (2 up, 0 down); PMID 8521300
- CDH2 (cadherin 2): ExTRI2; PMID 16049006
- SPECC1L (sperm antigen with calponin homology and coiled-coil domains 1 like): ExTRI2; PMID 31943082
- CCL5 (C-C motif chemokine ligand 5): ExTRI2, NTNU Curated (4 up, 0 down); PMID 24872416, 27014863
- TNF (tumor necrosis factor): ExTRI2 (4 up, 2 down); PMID 15888088, 22138218, 21393102, 9202654
- IL10 (interleukin 10): ExTRI2; PMID 24858600
- HIPK2 (homeodomain interacting protein kinase 2): ExTRI2 (3 up, 0 down); PMID 31387937
- LITAF (lipopolysaccharide induced TNF factor): ExTRI2 (3 up, 0 down); PMID 22138218, 17408970
- BTK (Bruton tyrosine kinase): ExTRI2; PMID 16517732
- OVOL1 (ovo like transcriptional repressor 1): GOA; PMID 21807998
- CYP11A1 (cytochrome P450 family 11 subfamily A member 1): ExTRI2 (2 up, 0 down); PMID 35171451
- WNT5A (Wnt family member 5A): ExTRI2 (5 up, 0 down); PMID 22485170
- LUM (lumican): ExTRI2 (2 up, 0 down); PMID 35171451
- TNFAIP6 (TNF alpha induced protein 6): ExTRI2 (2 up, 0 down); PMID 8245487
- HEY1 (hes related family bHLH transcription factor with YRPW motif 1): ExTRI2; PMID 21909072
- TGFA (transforming growth factor alpha): ExTRI2; PMID 23029012
- PLIN2 (perilipin 2): ExTRI2; PMID 16081831
- SPRR1A (small proline rich protein 1A): ExTRI2; PMID 27667567
- HES1 (hes family bHLH transcription factor 1): ExTRI2 (3 up, 0 down); PMID 35171451, 21909072
- ELF3 (E74 like ETS transcription factor 3): ExTRI2; PMID 27667567
- CD14 (CD14 molecule): ExTRI2; PMID 9014829, 7534291
- CXCL11 (C-X-C motif chemokine ligand 11): ExTRI2 (2 up, 0 down); PMID 27014863
- LRBA (LPS responsive beige-like anchor protein): ExTRI2 (2 up, 0 down); PMID 11254716, 22721650, 27760045, 30193839, 27146671
- NOS2 (nitric oxide synthase 2): ExTRI2 (2 up, 0 down); PMID 21129360, 27876211
- BLNK (B cell linker): ExTRI2; PMID 35933456
- TP63 (tumor protein p63): ExTRI2; PMID 29913133, 27223861
- NECTIN4 (nectin cell adhesion molecule 4): ExTRI2; PMID 25387952, 35220430
- IL1B (interleukin 1 beta): ExTRI2; PMID 30089163, 9014829
- ANXA1 (annexin A1): ExTRI2 (2 up, 0 down); PMID 35171451

Repressed targets (20):
- AKT1 (AKT serine/threonine kinase 1): ExTRI2; PMID 26077898
- TJP1 (tight junction protein 1): ExTRI2 (0 up, 2 down); PMID 26240017
- CKAP4 (cytoskeleton associated protein 4): ExTRI2; PMID 25256005
- RHOA (ras homolog family member A): ExTRI2 (0 up, 2 down); PMID 28767310, 24777480
- INS (insulin): ExTRI2; PMID 20949640
- TLR4 (toll like receptor 4): ExTRI2 (1 up, 1 down); PMID 14560104, 26136385, 11149903
- SLC2A1 (solute carrier family 2 member 1): ExTRI2; PMID 32527996
- TFAP2A (transcription factor AP-2 alpha): ExTRI2 (1 up, 4 down); PMID 30689861, 29913133, 35781329
- PKM (pyruvate kinase M1/2): ExTRI2; PMID 32527996
- TYR (tyrosinase): ExTRI2; PMID 37971904
- ABCG2 (ATP binding cassette subfamily G member 2 (JR blood group)): ExTRI2 (0 up, 2 down); PMID 29111349
- RAC1 (Rac family small GTPase 1): ExTRI2; PMID 28767310
- KIF20A (kinesin family member 20A): ExTRI2 (0 up, 2 down); PMID 33941190
- IFNB1 (interferon beta 1): ExTRI2 (0 up, 2 down); PMID 26303210
- MERTK (MER proto-oncogene, tyrosine kinase): ExTRI2; PMID 30091033
- CDH1 (cadherin 1): ExTRI2; PMID 35443865, 26240017, 34310950
- BCL2 (BCL2 apoptosis regulator): ExTRI2; PMID 26077898
- IL6 (interleukin 6): ExTRI2; PMID 27035130
- PPARG (peroxisome proliferator activated receptor gamma): ExTRI2 (0 up, 6 down); PMID 28645193, 30748020, 34536519, 28526834
- NOS3 (nitric oxide synthase 3): ExTRI2; PMID 27306759

Targets with no sign in the literature, given a positive sign by the database's default rules (28):
- PAX9 (paired box 9): ExTRI2; PMID 26086926
- NFKB: NTNU Curated; PMID 15240737
- IL1RN (interleukin 1 receptor antagonist): NTNU Curated; PMID 7930581
- NME2 (NME/NM23 nucleoside diphosphate kinase 2): ExTRI2; PMID 28767310
- RELA (RELA proto-oncogene, NF-kB subunit): NTNU Curated; PMID 15240737
- CDKN2A (cyclin dependent kinase inhibitor 2A): HTRI; PMID 19340300
- GLI2 (GLI family zinc finger 2): ExTRI2; PMID 26086926
- MAP1LC3B (microtubule associated protein 1 light chain 3 beta): ExTRI2; PMID 21129360
- CD180 (CD180 molecule): ExTRI2; PMID 32759572
- RELB (RELB proto-oncogene, NF-kB subunit): NTNU Curated; PMID 15240737
- PIK3R2 (phosphoinositide-3-kinase regulatory subunit 2): ExTRI2; PMID 31417306
- RIPK4 (receptor interacting serine/threonine kinase 4): ExTRI2; PMID 27667567
- NFKB1 (nuclear factor kappa B subunit 1): NTNU Curated; PMID 15240737
- JAG2 (jagged canonical Notch ligand 2): ExTRI2; PMID 26086926
- LY96 (lymphocyte antigen 96): ExTRI2; PMID 11944896
- LIPH (lipase H): NTNU Curated; PMID 15215249
- MSX1 (msh homeobox 1): ExTRI2; PMID 26086926
- NECTIN1 (nectin cell adhesion molecule 1): ExTRI2; PMID 26086926, 25387952
- KLF4 (KLF transcription factor 4): ExTRI2; PMID 26692521
- LYST (lysosomal trafficking regulator): ExTRI2; PMID 11254716
- TGFB3 (transforming growth factor beta 3): ExTRI2; PMID 26086926
- BHLHA15 (basic helix-loop-helix family member a15): ExTRI2; PMID 28898113
- TGFB2 (transforming growth factor beta 2): ExTRI2; PMID 26086926
- NR1H4 (nuclear receptor subfamily 1 group H member 4): TRRUST; PMID 12525500
- NME1 (NME/NM23 nucleoside diphosphate kinase 1): ExTRI2; PMID 28767310
- RARA (retinoic acid receptor alpha): ExTRI2; PMID 26086926
- ELOVL4 (ELOVL fatty acid elongase 4): ExTRI2; PMID 36765696
- NFKB2 (nuclear factor kappa B subunit 2): NTNU Curated; PMID 15240737
